Organism: Methylorubrum extorquens (strain PA1) (Methylobacterium extorquens)

Member: S-adenosylmethionine:tRNA ribosyltransferase-isomerase, gene queA (Mext_3069), UniProt A9VX03, EC 2.4.99.17
  7-aminomethyl-7-carbaguanosine(34) in tRNA + S-adenosyl-L-methionine = epoxyqueuosine(34) in tRNA + adenine + L-methionine + 2 H(+) [RHEA:32155]
  Location: Cytoplasm
  Evidence for the pathway: by sequence model
Member: NADPH-dependent 7-cyano-7-deazaguanine reductase, gene queF (Mext_2783), UniProt A9W6G8, EC 1.7.1.13
  7-aminomethyl-7-carbaguanine + 2 NADP(+) = 7-cyano-7-carbaguanine + 2 NADPH + 3 H(+) [RHEA:13409]
  Location: Cytoplasm
  Function: Catalyzes the NADPH-dependent reduction of 7-cyano-7-deazaguanine (preQ0) to 7-aminomethyl-7-deazaguanine (preQ1).
  Evidence for the pathway: by sequence model

Pathway: tRNA-queuosine biosynthesis (trna modification) in Methylorubrum extorquens (strain PA1) (Methylobacterium extorquens).
